SBML model, repository Pikarz/reactome-sim: IPs transport between nucleus and ER lumen

Publication: PMID 9923613
Annotated as: Reactome R-HSA-1855192, GO:0033271

Inositol phosphate IP6 is imported to the endoplasmic reticulum (ER) lumen from the nucleus (Caffrey et al. 1999). The molecular details of these transport processes remain uncertain.

Compartments: endoplasmic reticulum lumen GO:0005788; nucleoplasm GO:0005654

Species
- IP6 [endoplasmic reticulum lumen]: symbol species_2024018; initial 0.1; Reactome R-ALL-2024018. Derived from a Reactome SimpleEntity. This is a small compound
- IP6 [nucleoplasm]: symbol species_2023929; initial 0.3; Reactome R-ALL-2023929. Derived from a Reactome SimpleEntity. This is a small compound

Reactions
1. IP6 transports from the nucleus to the ER lumen: IP6 [nucleoplasm] => IP6 [endoplasmic reticulum lumen]
   rate = lambda_1 * species_2023929^1
   Reactome R-HSA-1855187, GO:0051169, PMID 9923613
   Inositol 1,2,3,4,5,6-hexakisphosphate (IP6) translocates from the nucleus to the endoplasmic reticulum (ER) lumen (Caffrey et al. 1999).
2. reaction_input: (nothing) => IP6 [nucleoplasm]
   rate = K_in
3. reaction_output_degradation: IP6 [endoplasmic reticulum lumen] => (nothing)
   rate = K_out

Rules and equations
- d(y_2023929)/dt = (species_2023929 - y_2023929) / (time + epsilon)
- d(y_2024018)/dt = (species_2024018 - y_2024018) / (time + epsilon)
- d(y2_2023929)/dt = (species_2023929^2 - y2_2023929) / (time + epsilon)
- d(y2_2024018)/dt = (species_2024018^2 - y2_2024018) / (time + epsilon)
- K_in = 10^log_K_in
- K_out = 10^log_K_out
- lambda_1 = 10^log_lambda_1

Parameters
Ku = 10; Ur = 0.7; log_K_in = 0; log_K_out = 0.5; log_lambda_1 = 0.47; M = 1; epsilon = 1e-06; mu_2023929 = 0.5; mu_2024018 = 0.5; z_2023929 = 0; z_2024018 = 0; y_2023929 = 0
y_2024018 = 0; y2_2023929 = 0; y2_2024018 = 0